Reaction: Arg-Pro-Arg-Thr-Ser-Ser-Phe (MNXM167110) + ATP (MNXM3) = Arg-Pro-Arg-Thr-Ser-Ser-phosphate-Phe (MNXM167115) + ADP (MNXM40333)
Not balanced or not checked.
Compounds:
- Arg-Pro-Arg-Thr-Ser-Ser-Phe (MNXM167110; sabiorkM:29282)
- ATP (MNXM3; chebi:30616), C10H12N5O13P3, charge -4, SMILES NC1=NC=NC2=C1N=CN2[C@@H]1O[C@H](COP(=O)([O-])OP(=O)([O-])OP(=O)([O-])[O-])[C@@H](O)[C@H]1O
- Arg-Pro-Arg-Thr-Ser-Ser-phosphate-Phe (MNXM167115; sabiorkM:29281)
- ADP (MNXM40333; chebi:456216), C10H12N5O10P2, charge -3, SMILES NC1=NC=NC2=C1N=CN2[C@@H]1O[C@H](COP(=O)([O-])OP(=O)([O-])[O-])[C@@H](O)[C@H]1O

The same reaction in each source database:
- SABIO-RK: ATP + Arg-Pro-Arg-Thr-Ser-Ser-Phe = ADP + Arg-Pro-Arg-Thr-Ser-Ser-phosphate-Phe

Names: non-specific serine/threonine protein kinase
EC numbers: 2.7.11.1 (non-specific serine/threonine protein kinase)
Source identifiers: SABIO-RK 13734
MetaNetX MNXR132285
